Differential expression analysis of genes related to nitrogen metabolism under ND in P. cruentum
Transcriptomic survey reveals multiple adaptation mechanisms in response to nitrogen deprivation in marine Porphyridium cruentum. Li Wei, et al. PLoS One. 2021;16(11):e0259833. PMC8601545, F6

The pathway of nitrogen assimilation was briefly constructed and the transcriptional change of sever unigenes was presented with arrow. “↑” and “↓” represented upregulation and downregulation under ND, respectively.
